# 5,6-dihydrothymine:NAD+ oxidoreductase
KEGG reaction R01414

Equation:
5,6-Dihydrothymine + NAD+ <=> Thymine + NADH + H+

Compounds:
  NAD+ (C00003, C21H28N7O14P2)
  NADH (C00004, C21H29N7O14P2)
  H+ (C00080, H)
  Thymine (C00178, C5H6N2O2)
  5,6-Dihydrothymine (C00906, C5H8N2O2)

Substrate-product pairs:
  NAD+ / NADH (RC00001)
  Thymine / 5,6-Dihydrothymine (RC00123)

Enzymes:
  dihydropyrimidine dehydrogenase (NAD+) (EC 1.3.1.1)

Orthologs:
  dihydropyrimidine dehydrogenase (NAD+) subunit PreT (preT, K17722): E. coli preT
  dihydropyrimidine dehydrogenase (NAD+) subunit PreA (preA, K17723): E. coli preA

Cross-references:
  RHEA: 28794
